Organism: Homo sapiens
Source: miRTarBase
Content: experimentally tested microRNA to target interactions; genes are those of the organism named

Weak evidence from HITS-CLIP, PMID 23313552 (5):
- CEMIP2 (cell migration inducing hyaluronidase 2)
- EFCAB14 (EF-hand calcium binding domain 14)
- MBD1 (methyl-CpG binding domain protein 1)
- SLC30A5 (solute carrier family 30 member 5)
- SOX12 (SRY-box transcription factor 12)

Weak evidence from HITS-CLIP, PMID 23824327 (4):
AS3MT, BDH1, JMY, VPS18

Weak evidence from HITS-CLIP, PMID 27418678 (2):
- KLHL3 (kelch like family member 3)
- ADGRF2P (adhesion G protein-coupled receptor F2, pseudogene)

Weak evidence from PAR-CLIP, PMID 20371350 (8):
- ZNF367 (zinc finger protein 367)
- AP3S2 (adaptor related protein complex 3 subunit sigma 2)
- ID4 (inhibitor of DNA binding 4)
- ZNF507 (zinc finger protein 507)
- ZNF670 (zinc finger protein 670)
- ARF6 (ARF GTPase 6)
- ALG14 (ALG14 UDP-N-acetylglucosaminyltransferase subunit)
- ARPIN-AP3S2 (ARPIN-AP3S2 readthrough)

Weak evidence from PAR-CLIP, PMID 21572407 (22):
CCND1 SAR1A ZNF678 ZNF460 SUPT7L RNF146 RBM38 RPS6KA5 FAM3C UTP14C CA12 SYNM MRPL35 RNF157 RORA DCAF7 TWF1 FBXL3 RNF138 CLN8 ITGA2 RLIM

Weak evidence from PAR-CLIP, PMID 22012620 (4):
CRIM1, HIF1A, IRF2, ZNF585B

Weak evidence from PAR-CLIP, PMID 22100165 (4):
ATM, DCAF4, PCDH9, PTCHD1

Weak evidence from PAR-CLIP, PMID 23446348 (14):
- AGFG1 (ArfGAP with FG repeats 1)
- AHI1 (Abelson helper integration site 1)
- CREBL2 (cAMP responsive element binding protein like 2)
- IFNAR2 (interferon alpha and beta receptor subunit 2)
- ITM2C (integral membrane protein 2C)
- LIN54 (lin-54 DREAM MuvB core complex component)
- MAPK13 (mitogen-activated protein kinase 13)
- MCRIP2 (MAPK regulated corepressor interacting protein 2)
- PARD6B (par-6 family cell polarity regulator beta)
- PNISR (PNN interacting serine and arginine rich protein)
- RAP1A (RAP1A, member of RAS oncogene family)
- SLC25A37 (solute carrier family 25 member 37)
- ZBTB47 (zinc finger and BTB domain containing 47)
- ZNF132 (zinc finger protein 132)

Weak evidence from PAR-CLIP, PMID 23592263 (26):
PDE4D RDH10 WDR82P1 TSC22D3 SEC61A1 CRB1 TOMM20 VMA21 TXNIP CAD TAOK1 GNL1 RAD51AP1 TSR1 PSAT1 RNLS SP100 PLA2G2F NACC1 SLC25A28 GNAS TBPL1 DCAF8 F3 RAB5C
VCP

Weak evidence from PAR-CLIP, PMID 24398324 (2):
- GIGYF1 (GRB10 interacting GYF protein 1)
- DCTN5 (dynactin subunit 5)

Weak evidence from PAR-CLIP, PMID 26701625 (4):
GATAD2A, ISCU, SPEN, TIMM50

Weak evidence from PAR-CLIP, PMID 27292025 (1):
- TRIM35 (tripartite motif containing 35)

microRNA: hsa-miR-4735-3p
